Organism: Homo sapiens
Source: HPA subcellular, additional location

Members (2):
1. CFAP337, CHRNA3

Category: Basal body;Cytosol;Primary cilium tip;Primary cilium transition zone